Pathway figure: TWEAK-Fn14 Pathway: A Potent Regulator of Skeletal Muscle Biology in Health and Disease
Paper: The TWEAK-Fn14 Pathway: A Potent Regulator of Skeletal Muscle Biology in Health and Disease. Marjan M. Tajrishi, et al. Cytokine Growth Factor Rev. ;25(2):215-225. PMC3999262, Figure 2
Candidate Homo sapiens genes, from OCR of the figure and alias matching: REL, RELB, TNFSF12, MYOD1, NOTCH1, NOTCH2, PAX7, NOTCH4, RELA, NFKB1, NFKB2, NOTCH3

Caption: Inhibition of myomiRs by TWEAK inhibits myogenesis. TWEAK activates canonical NF-κB pathway resulting MyoD degradation which causes inhibition of myogenesis. TWEAK also activates non-canonical NF-κB pathway to promote myoblast fusion. TWEAK inhibits satellite cell self-renewal (Pax+/MyoD−) through inhibiting Notch signaling pathway. myomiR, muscle-specific micro RNA.
